DTX3L: pathway-derived functional interactions
Reactome functional interaction network. Organism: Homo sapiens.

DTX3L acts on [catalysis, same complex, shared input] UBE2A.
DTX3L acts on and is acted on by [catalysis, same complex, shared input] RPS27A, UBA52, UBB, UBC.
DTX3L acts on and is acted on by [catalysis, shared input] BTRC, CCNF, CUL1, FBXL12, FBXL13, FBXL14, FBXL15, FBXL16, FBXL18, FBXL19, FBXL20, FBXL21P, FBXL22, FBXL3, FBXL4, FBXL5, FBXL7, FBXL8, FBXO10, FBXO11, FBXO15, FBXO17, FBXO2, FBXO21, FBXO22, FBXO27, FBXO30, FBXO31, FBXO32, FBXO4, FBXO40, FBXO41, FBXO44, FBXO6, FBXO7, FBXO9, FBXW10, FBXW11, FBXW12, FBXW2, FBXW4, FBXW5, FBXW7, FBXW8, FBXW9, HECTD2, HERC5, HERC6, HUWE1, LMO7, LONRF1, MIB2, MYLIP, NEDD4L, RBBP6, RBCK1, RBX1, RLIM, RNF114, RNF115, RNF144B, RNF19A, RNF19B, RNF213, RNF217, SIAH1, SIAH2, SKP1, SKP2, SMURF2, SPSB1, TRIM21, TRIM36, TRIM69, TRIP12, UBR2, UNKL, WSB1, ZNRF1, ZNRF2.
DTX3L is acted on by [expression control] STAT1, STAT2, STAT3.